Organism: Streptococcaceae
Source: RegPrecise 3
Regulator type: Transcription factor
Regulation mode: repressor
Genomes: Streptococcus pyogenes M1 GAS (2 genes); Streptococcus pneumoniae TIGR4 (2 genes); Streptococcus agalactiae 2603V/R (2 genes); Streptococcus thermophilus CNRZ1066 (2 genes); Streptococcus mitis B6 (2 genes); Streptococcus sanguinis SK36 (2 genes); Streptococcus gordonii str. Challis substr. CH1 (4 genes)
Most common sites: TGTTCAGAACTGAATA, TATTCAGTTCTGAACA, TGTTCACTATTGAACA, TGTTCAATAGTGAACA, TGTTCAGTATTGAACA, TGTTCAATACTGAACA

Regulated gene orthologs, most conserved first:
- sczA (Zinc stress response transcriptional regulator SczA, TetR family): 7 of 7 genomes (SPy0846, SP_1858, SAG0431, str0931, smi_0517, SSA_2322, SGO_0088)
- czcD (Cobalt-zinc-cadmium resistance protein CzcD): 6 of 7 genomes (SPy0845, SP_1857, str0932, smi_0518, SSA_2321, SGO_0930)

Regulog: SczA - Streptococcaceae
Biological process: Zinc resistance
Effector: Zinc ion, (Zn2+)
Regulator family: TetR
